Automatic matches of the figure's words to Homo sapiens gene names (unchecked): BMP2, SIRT1, CPT1A

Caption: SMG modulates OBD by regulating the activity of both transcriptional and metabolic pathways. Schematic diagram showing that SMG inhibits FAK and downregulates FAK-regulated signaling pathways, thereby leading to the inhibition of OBD. These FAK-regulated signaling pathways include the transcriptional Wnt/β-catenin-BMP2-COL1 pathway for OBD and the metabolic SIRT1-PGC-1α-CPT1A pathway responsible for generating adequate ATP from FAO. The FAK activator CNF1 reverts the suppressive effects of SMG via the activation of the transcriptional Wnt/β-catenin-BMP2-COL1 pathway and the metabolic SIRT1-PGC-1α-CPT1A pathway. In this figure, red arrows represent upregulation and blue arrows denote downregulation
Paper: Focal Adhesion Kinase Alleviates Simulated Microgravity-Induced Inhibition of Osteoblast Differentiation by Activating Transcriptional Wnt/β-Catenin-BMP2-COL1 and Metabolic SIRT1-PGC-1α-CPT1A Pathways. Yiling Bai, et al. Int J Mol Sci. 2025 Feb;26(4). PMC11855299, F6
Pathway figure: SMG modulates OBD by regulating the activity of both transcriptional and metabolic pathways
